dihydroorotate oxidase (class II) (EC 1.3.5.2): catalytic mechanism

Dihydroororate reductase in humans catalyses a key step in the synthesis of pyrimidines, as it is able to convert dihydroororate into ororate, using FMN and Ubiquinone as cofactors for the reaction. The human enzyme is part of family 2, with homology to other mammalian dihydroororate reductases and to the equivalent enzymes in bacteria which are clustered in family 1. The enzyme is particularly important in T cells because of their high nucleotide turnover through new DNA synthesis.
Reference protein: Dihydroorotate dehydrogenase (quinone), mitochondrial, DHODH (Q02127) of Homo sapiens (Human)
Reaction: ubiquinones (CHEBI:16389) + (S)-dihydroorotate (CHEBI:30864) => ubiquinol (CHEBI:17976) + orotate (CHEBI:30839)

Mechanism proposal 1 (rating 3 of 3): In this step-wise proposal, the reaction proceeds via an enolate intermediate, which is stabilised by two highly conserved asparagines. The reaction proceeds via initial abstraction of a proton from dihydroororate by Ser 215 which is activated to act as an acid base by Thr 218 and Phe 149. This creates an oxyanion which collapses in a second step to transfers a hydride ion to FMN to form FMNH-. The hydride ion is then transferred to Ubiquinone which associates with the inner mitochondrial membrane and thus contributes to the electron transfer chain.
Step 1. Ser215 (activated through a triad with water and Thr218) abstracts a proton from the substrate.
Step 2. The enolate intermediate collapses, eliminating a hydride ion which adds onto the FMN.
Step 3. The product dissociates from the active site, to be replaced by ubiquinone. The reduced FMN eliminates the hydride ion which is added to the ubiquinone, initiating double bond rearrangement and deprotonation of Ser215 via a water molecue to generate ubiquinol in an inferred return step.
Chemical components: native state of cofactor regenerated, intermediate terminated, inferred reaction step, overall product formed, native state of enzyme regenerated, hydride transfer, aromatic bimolecular nucleophilic addition, native state of cofactor is not regenerated, assisted keto-enol tautomerisation, cofactor used, overall reactant used, aromatic unimolecular elimination by the conjugate base, proton transfer
References: Dual Binding Mode of a Novel Series of DHODH Inhibitors (PMID:16480261); Mechanism of Flavin Reduction in Class 2 Dihydroorotate Dehydrogenases† (PMID:17154530); Disruption of the Proton Relay Network in the Class 2 Dihydroorotate Dehydrogenase fromEscherichia coli (PMID:19694481); Roles in Binding and Chemistry for Conserved Active Site Residues in the Class 2 Dihydroorotate Dehydrogenase fromEscherichia coli (PMID:19530672); Insights into the mechanism of oxidation of dihydroorotate to orotate catalysed by human class 2 dihydroorotate dehydrogenase: a QM/MM free energy study (PMID:26087682)

Mechanism proposal 2 (rating 2 of 3): In this step-wise proposal, a hydride transfer from the substrate occurs first and the reaction proceeds via an iminium intermediate. In a second step, abstraction of a proton from dihydroororate by Ser 215 which is activated to act as an acid base by Thr 218 and Phe 149 occurs to produce the final product. The hydride ion is then transferred to Ubiquinone which associates with the inner mitochondrial membrane and thus contributes to the electron transfer chain.
Step 1. The substrate eliminates a hydride ion, which adds to FMN.
Step 2. Ser215 abstracts a proton from the intermediate to form the final product.
Step 3. The product dissociates from the active site, to be replaced by ubiquinone. The reduced FMN eliminates the hydride ion which is added to the ubiquinone, initiating double bond rearrangement and deprotonation of Ser215 via a water molecue to generate ubiquinol in an inferred return step.
Chemical components: native state of cofactor regenerated, intermediate terminated, inferred reaction step, overall product formed, native state of enzyme regenerated, hydride transfer, aromatic bimolecular nucleophilic addition, native state of cofactor is not regenerated, assisted tautomerisation (not keto-enol), cofactor used, overall reactant used, aromatic unimolecular elimination by the conjugate base, proton transfer
References: Mechanism of Flavin Reduction in Class 2 Dihydroorotate Dehydrogenases† (PMID:17154530); Disruption of the Proton Relay Network in the Class 2 Dihydroorotate Dehydrogenase fromEscherichia coli (PMID:19694481); Roles in Binding and Chemistry for Conserved Active Site Residues in the Class 2 Dihydroorotate Dehydrogenase fromEscherichia coli (PMID:19530672); Insights into the mechanism of oxidation of dihydroorotate to orotate catalysed by human class 2 dihydroorotate dehydrogenase: a QM/MM free energy study (PMID:26087682)

Mechanism proposal 3 (rating 1 of 3): This mechanism proposal represents the concerted reaction. The reaction proceeds via initial abstraction of a proton from dihydroororate by Ser 215 which is activated to act as an acid base by Thr 218 and Phe 149. This creates a carbanion which transfers a hydride ion to FMN to form FMNH2, assisted by protonation of the FMN by Lys 255, forming the product. The hydride ion is then transferred to Ubiquinone which associates with the inner mitochondrial membrane and thus contributes to the electron transfer chain.
Step 1. Ser215 deprotonates the C5 of dihydroorotate, eliminating a hydride ion, which is added to FMN.
Step 2. The product dissociates from the active site, to be replaced by ubiquinone. The reduced FMN eliminates the hydride ion which is added to the ubiquinone, initiating double bond rearrangement and deprotonation of Ser215 via a water molecue to generate ubiquinol in an inferred return step.
Chemical components: native state of cofactor regenerated, overall reactant used, intermediate terminated, overall product formed, inferred reaction step, hydride transfer, native state of enzyme regenerated, aromatic bimolecular nucleophilic addition, native state of cofactor is not regenerated, cofactor used, bimolecular elimination, intermediate formation, proton transfer, aromatic unimolecular elimination by the conjugate base
References: Structures of human dihydroorotate dehydrogenase in complex with antiproliferative agents (PMID:10673429); Dual Binding Mode of a Novel Series of DHODH Inhibitors (PMID:16480261); Disruption of the Proton Relay Network in the Class 2 Dihydroorotate Dehydrogenase fromEscherichia coli (PMID:19694481); Roles in Binding and Chemistry for Conserved Active Site Residues in the Class 2 Dihydroorotate Dehydrogenase fromEscherichia coli (PMID:19530672)

Catalytic residues:
- Asn283 (Asn284 in PDB 1d3g chain A, CATH 3.20.20.70): electrostatic stabiliser
- Asn216 (Asn217 in PDB 1d3g chain A, CATH 3.20.20.70): electrostatic stabiliser
- Asn144 (Asn145 in PDB 1d3g chain A, CATH 3.20.20.70): electrostatic stabiliser
- Thr217 (Thr218 in PDB 1d3g chain A, CATH 3.20.20.70): activator, electrostatic stabiliser, enhance reactivity, hydrogen bond acceptor
- Phe148 (Phe149 in PDB 1d3g chain A, CATH 3.20.20.70): activator, electrostatic stabiliser, enhance reactivity, polar/non-polar interaction
- Lys254 (Lys255 in PDB 1d3g chain A, CATH 3.20.20.70): electrostatic stabiliser, hydrogen bond donor
- Ser214 (Ser215 in PDB 1d3g chain A, CATH 3.20.20.70): electrostatic stabiliser, hydrogen bond acceptor, hydrogen bond donor, polar/non-polar interaction, proton acceptor, proton donor, proton relay
